B3GNT8 (Homo sapiens): relations recorded in Comparative Toxicogenomics Database
Pathway Commons computed the links between genes from records about chemicals. Many just mean that two genes share a chemical or a treatment in the cited papers.

B3GNT8 has its expression controlled by NOG [PMID 27188386]; TGFB1 [PMID 30165855].
B3GNT8 is affected by 17beta-estradiol [PMID 30165855]; Resveratrol [PMID 23557933]; S-(1,2-dichlorovinyl)-L-cysteine [PMID 35811015]; all-trans-retinoic acid [PMID 33167477]; atrazine [PMID 22378314]; benzo[a]pyrene [PMID 27901495]; dorsomorphin [PMID 27188386]; lipopolysaccharide [PMID 26582142, 35811015]; valproic acid [PMID 26272509, 27188386, 28001369, 29154799].